Organism: Homo sapiens

Receptors in cell-cell communication lists:
1. CD96 (T-cell surface protein tactile): listed by Cellinker (via LIANA), NicheNet v2

Ligand: NAALADL1
Protein name: Aminopeptidase NAALADL1